MNXR178887: TRANS-RXNAVI-26524.ce.brachyexp.CPD-8938_CPD-8938

Reaction: PMF [side 1] + 3,6-anhydro-L-galactofuranose [side 1] = PMF [side 2] + 3,6-anhydro-L-galactofuranose [side 2]
Mass and charge balanced. Transport between compartments.
Compounds:
- PMF (MNXM01; mnx:PMF), H, charge 1, SMILES [H+]
- 3,6-anhydro-L-galactofuranose (MNXM36133; metacycM:CPD-8938), C6H10O5, charge 0, SMILES O=C[C@@H](O)[C@@H]1OC[C@H](O)[C@H]1O

The same reaction in each source database:
- ModelSEED rxn29601 (TRANS-RXNAVI-26524.ce.brachyexp.CPD-8938_CPD-8938): H+ [outside] + 3,6-anhydrogalactofuranose [outside] = H+ [inside] + 3,6-anhydrogalactofuranose [inside]
